Selenocysteinyl-tRNA(Sec) biosynthesis in Mus musculus (Mouse)

Class: Aminoacyl-tRNA biosynthesis

Sub-pathway: L-seryl-tRNA(Sec) from L-serine and tRNA(Sec)
Step 1 of 1: Serine--tRNA ligase, cytoplasmic, gene Sars1, UniProt P26638, EC 6.1.1.11
  tRNA(Ser) + L-serine + ATP = L-seryl-tRNA(Ser) + AMP + diphosphate + H(+) [RHEA:12292]
  tRNA(Sec) + L-serine + ATP = L-seryl-tRNA(Sec) + AMP + diphosphate + H(+) [RHEA:42580]
  Location: Cytoplasm. Nucleus
  Function: Catalyzes the attachment of serine to tRNA(Ser) in a two-step reaction: serine is first activated by ATP to form Ser-AMP and then transferred to the acceptor end of tRNA(Ser). Is probably also able to aminoacylate tRNA(Sec) with serine, to form the misacylated tRNA L-seryl-tRNA(Sec), which will be further converted into selenocysteinyl-tRNA(Sec). In the nucleus, binds to the VEGFA core promoter and prevents MYC binding and transcriptional activation by MYC. Recruits SIRT2 to the VEGFA promoter, promoting deacetylation of histone H4 at 'Lys-16' (H4K16). Thereby, inhibits the production of VEGFA and sprouting angiogenesis mediated by VEGFA.
Step 1 of 1: Serine--tRNA ligase, mitochondrial, gene Sars2, UniProt Q9JJL8, EC 6.1.1.11
  tRNA(Ser) + L-serine + ATP = L-seryl-tRNA(Ser) + AMP + diphosphate + H(+) [RHEA:12292]
  tRNA(Sec) + L-serine + ATP = L-seryl-tRNA(Sec) + AMP + diphosphate + H(+) [RHEA:42580]
  Location: Mitochondrion matrix

Sub-pathway: selenocysteinyl-tRNA(Sec) from L-seryl-tRNA(Sec) (archaeal/eukaryal route)
Step 1 of 2: L-seryl-tRNA(Sec) kinase, gene Pstk, UniProt Q8BP74, EC 2.7.1.164
  L-seryl-tRNA(Sec) + ATP = O-phospho-L-seryl-tRNA(Sec) + ADP [RHEA:25037] PMID:15317934
  Cofactors: Mg(2+)
  Function: Specifically phosphorylates seryl-tRNA(Sec) to O-phosphoseryl-tRNA(Sec), an activated intermediate for selenocysteine biosynthesis (PubMed:15317934, PubMed:17194211). No activity with other tRNAs has been detected (PubMed:15317934).
  Evidence for the pathway: curator inference (PMID:15317934, PMID:17194211)
Step 2 of 2: O-phosphoseryl-tRNA(Sec) selenium transferase, gene Sepsecs, UniProt Q6P6M7, EC 2.9.1.2
  O-phospho-L-seryl-tRNA(Sec) + selenophosphate + H2O = L-selenocysteinyl-tRNA(Sec) + 2 phosphate [RHEA:25041] PMID:17194211
  Cofactors: pyridoxal 5'-phosphate
  Location: Cytoplasm
  Evidence for the pathway: experimental (PMID:16230358, PMID:17194211)
